Organism: Salmonella newport (strain SL254)

Member: Fructose-1,6-bisphosphatase class 1, gene fbp (SNSL254_A4780), UniProt B4T3H9, EC 3.1.3.11
  beta-D-fructose 1,6-bisphosphate + H2O = beta-D-fructose 6-phosphate + phosphate [RHEA:11064]
  Cofactors: Mg(2+)
  Location: Cytoplasm
  Evidence for the pathway: by sequence model
Member: Phosphoenolpyruvate carboxykinase (ATP), gene pckA (SNSL254_A3773), UniProt B4SVK3, EC 4.1.1.49
  oxaloacetate + ATP = phosphoenolpyruvate + ADP + CO2 [RHEA:18617]
  Cofactors: Mn(2+)
  Location: Cytoplasm
  Function: Involved in the gluconeogenesis. Catalyzes the conversion of oxaloacetate (OAA) to phosphoenolpyruvate (PEP) through direct phosphoryl transfer between the nucleoside triphosphate and OAA.
  Evidence for the pathway: by sequence model
Member: Glucose-6-phosphate isomerase, gene pgi (SNSL254_A4563), UniProt B4T1R5, EC 5.3.1.9
  alpha-D-glucose 6-phosphate = beta-D-fructose 6-phosphate [RHEA:11816]
  Location: Cytoplasm
  Evidence for the pathway: by sequence model
Member: Triosephosphate isomerase, gene tpiA (SNSL254_A4410), UniProt B4T0S7, EC 5.3.1.1
  D-glyceraldehyde 3-phosphate = dihydroxyacetone phosphate [RHEA:18585]
  Location: Cytoplasm
  Function: Involved in the gluconeogenesis. Catalyzes stereospecifically the conversion of dihydroxyacetone phosphate (DHAP) to D-glyceraldehyde-3-phosphate (G3P).
  Evidence for the pathway: by sequence model

Pathway: gluconeogenesis (carbohydrate biosynthesis) in Salmonella newport (strain SL254).
